Organism: Homo sapiens

Complexes listed under this subunit:
- MON1-CCZ1 guanyl-nucleotide exchange factor complex, [this subunit] variant: CCZ1, [this subunit], RMC1 [ComplexPortal; PMID 33144569, 14755292]
- MON1-CCZ1B guanyl-nucleotide exchange factor complex, [this subunit] variant: CCZ1B, [this subunit], RMC1 [ComplexPortal; PMID 33144569, 14755292]

Subunit: MON1B